Calvin cycle in Solanum tuberosum (Potato)

Class: Carbohydrate biosynthesis

Member: Ribulose-phosphate 3-epimerase, chloroplastic, UniProt Q43843, EC 5.1.3.1
  D-ribulose 5-phosphate = D-xylulose 5-phosphate [RHEA:13677]
  Cofactors: Co(2+), Fe(2+), Mn(2+), Zn(2+)
  Location: Plastid, chloroplast thylakoid membrane
  Function: Catalyzes the reversible epimerization of D-ribulose 5-phosphate to D-xylulose 5-phosphate.
  Evidence for the pathway: by similarity
Member: Transketolase, chloroplastic, UniProt Q43848, EC 2.2.1.1
  D-sedoheptulose 7-phosphate + D-glyceraldehyde 3-phosphate = aldehydo-D-ribose 5-phosphate + D-xylulose 5-phosphate [RHEA:10508]
  Cofactors: Mg(2+), Ca(2+), Mn(2+), Co(2+), thiamine diphosphate
  Location: Plastid, chloroplast thylakoid membrane
